MNXR176236: RXN-11977.c

Reaction: 3,5,7,9,11,13,15,17,19-nonaoxoicosanoate (MNXM1372637) = CO2 (MNXM13) + UWM6 (MNXM5330) + 3 H2O (WATER)
Not balanced or not checked.
Compounds:
- 3,5,7,9,11,13,15,17,19-nonaoxoicosanoate (MNXM1372637; seedM:cpd23657), C20H21O11, charge -1, SMILES CC(O)=CC(=O)CC(=O)CC(=O)CC(=O)CC(=O)CC(=O)CC(=O)CC(=O)CC(=O)[O-]
- CO2 (MNXM13; chebi:16526), CO2, charge 0, SMILES O=C=O
- UWM6 (MNXM5330; metacycM:CPD-12949), C19H18O6, charge 0, SMILES C[C@]1(O)CC(=O)[C@@H]2C3=CC4=CC=CC(O)=C4C(O)=C3C(=O)C[C@]2(O)C1
- H2O (WATER; mnx:WATER), H2O, charge 0, SMILES [H]O[H]

The same reaction in each source database:
- ModelSEED rxn22286 (RXN-11977.c): 3 H+ + 3,5,7,9,11,13,15,17,19-nonaoxoicosanoate = 3 H2O + CO2 + UWM6
